MNXR160920: Phospholipase A2 (16:0/18:3(9Z,12Z,15Z)) (phosphatidylcholine)

Reaction: 1-16:0-2-lysophosphatidylcholine (MNXM1091649) + (9Z,12Z,15Z)-octadecatrienoate (MNXM1108303) = Phosphatidylcholine(16:0/18:3(9Z,12Z,15Z)) (MNXM1093723) + H2O (WATER)
Not balanced or not checked.
Compounds:
- 1-16:0-2-lysophosphatidylcholine (MNXM1091649; biggM:1agpc160)
- (9Z,12Z,15Z)-octadecatrienoate (MNXM1108303; chebi:32387), C18H29O2, charge -1, SMILES CC/C=C\C/C=C\C/C=C\CCCCCCCC(=O)[O-]
- Phosphatidylcholine(16:0/18:3(9Z,12Z,15Z)) (MNXM1093723; biggM:pc160183n3)
- H2O (WATER; mnx:WATER), H2O, charge 0, SMILES [H]O[H]

The same reaction in each source database:
- BiGG PLA2PC_PALM_ALNA_c (Phospholipase A2 (16:0/18:3(9Z,12Z,15Z)) (phosphatidylcholine)): H+ + Alpha-Linolenic acid, C18:3, n-3 + 1-16:0-2-lysophosphatidylcholine = H2O H2O + Phosphatidylcholine(16:0/18:3(9Z,12Z,15Z))
